Pathway figure: Rac/Cdc42 exchange factor complex promotes formation of lateral filopodia and blood vessel lumen morphogenesis
Paper: A Rac/Cdc42 exchange factor complex promotes formation of lateral filopodia and blood vessel lumen morphogenesis. Sabu Abraham, et al. Nat Commun. 2015;6:7286. PMC4507007, Figure 8
Possible Homo sapiens genes, matched automatically to the figure's text: VEGFA, VEGFB, VEGFD, DOCK4, KDR, DOCK9, VEGFC, PGF, FLT1, FLT4, ARHGEF26

Caption: (a) Stages of tubule development and lumen formation in the presence or absence of DOCK4. Dynamic remodelling via lateral filopodia and protrusions leads to formation of lumens lined by apposing endothelial cells. In the absence of DOCK4, lack of dynamic protrusive activity and dynamic remodelling leads to thin tubules lacking lateral cell–cell contacts which do not form a lumen. (b) Signalling downstream of VEGF activates the SGEF→RhoG→DOCK4→Rac1→DOCK9→Cdc42 signalling pathway and promotes interaction of Rac GEF DOCK4 with Cdc42 DOCK9.
